Automatic matches of the figure's words to Homo sapiens gene names (unchecked): TLR2, TLR4, TLR7, MYD88, NOD1, NOD2, IRF7, TLR9, FER

Caption: TLRs and autophagy. (A) TLR4 stimulated with LPS induces autophagosome formation via TRIF–p38 mitogen-activated protein kinase (MAPK) signaling axis. Similarly, TLR7 activation by ssRNA and imiquimod also promotes autophagy induction. These processes facilitate fusion of the autophagosomes with the lysosomes, which in turn finally result in the killing of intracellular mycobacteria. (B) TLR2 and NOD1/2 mediate autophagy induction in response to Listeria monocytogenes. Autophagy induction in this process requires the ERK pathway. (C) LAP mediates the production of type I IFNs induced by TLR9 activation in response to DNA-ICs. Large DNA-ICs engulfed by phagocytosis are internalized using FcγR, which recruits LC3 and TLR9–UNC93B to the phagosomes. Unlike NF-κB-dependent inflammatory cytokine production, LC3 is required for the trafficking of TLR9 into a specialized IRF7 signaling compartment for type I IFNs secretion. In response to the endocytosed CpG-ODN, however, AP3 is required for delivery to the IRF7 signaling compartment. (D) Autophagy facilitates the viral sensing by delivery of cytosolic viral PAMPs to lysosomes, enabling endosomal TLRs to sense of virus and subsequently activating type I IFNs production.
Paper: Pattern Recognition Receptors and Autophagy. Ji Eun Oh, et al. Front Immunol. 2014;5:300. PMC4070062, F1
Pathway figure: TLRs and autophagy
